Porphyrin and Chlorophyll Metabolism in Pseudomonas putida KT2440
Subsystem of iJN746, a genome-scale metabolic model of Pseudomonas putida KT2440. It holds 34 reactions and 32 genes.

1. Glutamyl-tRNA reductase, EC 1.2.1.70
   L-Glutamyl-tRNA(Glu) + H+ + Nicotinamide adenine dinucleotide phosphate - reduced → L-Glutamate 1-semialdehyde + Nicotinamide adenine dinucleotide phosphate + TRNA (Glu)  (cytosol)
   Genes: hemA

2. Glutamate-1-semialdehyde aminotransferase, EC 5.4.3.8
   L-Glutamate 1-semialdehyde → 5-Amino-4-oxopentanoate  (cytosol)
   Genes: hemL

3. Porphobilinogen synthase, EC 4.2.1.24
   2 5-Amino-4-oxopentanoate → 2 H2O + H+ + Porphobilinogen  (cytosol)
   Genes: hemB-2 or hemB-1

4. Hydroxymethylbilane synthase, EC 2.5.1.61, 4.3.1.8
   H2O + 4 Porphobilinogen → Hydroxymethylbilane + 4 Ammonium  (cytosol)
   Genes: hemC

5. Uroporphyrinogen-III synthase, EC 4.2.1.75
   Hydroxymethylbilane → H2O + Uroporphyrinogen III  (cytosol)
   Genes: hemD

6. Uroporphyrinogen methyltransferase, EC 2.1.1.107
   2 S-Adenosyl-L-methionine + Uroporphyrinogen III → 2 S-Adenosyl-L-homocysteine + Dihydrosirohydrochlorin + H+  (cytosol)
   Genes: cobA-2 or cobA-1

7. Precorrin-2 C20-methyltransferase, EC 2.1.1.130
   S-Adenosyl-L-methionine + Dihydrosirohydrochlorin → S-Adenosyl-L-homocysteine + H+ + Precorrin 3 A  (cytosol)
   Genes: cobI

8. Precorrin 3A + Oxygen <=> Precorrin 3B
   H+ + 0.5 O2 + Precorrin 3 A → Precorrin 3B  (cytosol)
   Genes: PP_4829

9. Precorrin-3B C17-methyltransferase, EC 2.1.1.131
   S-Adenosyl-L-methionine + Precorrin 3B → S-Adenosyl-L-homocysteine + 3 H+ + Precorrin 4  (cytosol)
   Genes: cobJ

10. Precorrin-4 C11-methyltransferase, EC 2.1.1.133
   S-Adenosyl-L-methionine + Precorrin 4 → S-Adenosyl-L-homocysteine + H+ + Precorrin 5  (cytosol)
   Genes: cobM

11. Precorrin 5 <=> Precorrin 6X, EC 2.1.1.152
   S-Adenosyl-L-methionine + H2O + Precorrin 5 → Acetate + S-Adenosyl-L-homocysteine + H+ + Precorrin 6A  (cytosol)
   Genes: PP_3763

12. Precorrin-6A reductase, EC 1.3.1.54
   H+ + Nicotinamide adenine dinucleotide phosphate - reduced + Precorrin 6A → Nicotinamide adenine dinucleotide phosphate + Precorrin 6B  (cytosol)
   Genes: cobK

13. Precorrin-6Y C5,15-methyltransferase (decarboxylating), EC 2.1.1.132
   2 S-Adenosyl-L-methionine + Precorrin 6B → 2 S-Adenosyl-L-homocysteine + CO2 + 2 H+ + Precorrin 8  (cytosol)
   Genes: cobL

14. Precorrin-8X methylmutase, EC 5.4.99.61
   H+ + Precorrin 8 → Hydrogenobyrinate  (cytosol)
   Genes: cobH

15. Hydrogenobyrinate  <=> Hydrogenobyrinate a,c diamide
   2 ATP + 2 L-Glutamine + H2O + Hydrogenobyrinate → 2 ADP + 2 L-Glutamate + H+ + Hydrogenobyrinate a,c diamide + Diphosphate  (cytosol)
   Genes: cobB

16. Cobaltochelatase, EC 6.6.1.2
   ATP + Co2+ + H2O + Hydrogenobyrinate a,c diamide → ADP + Cob(II)yrinate a,c diamide + 2 H+ + Phosphate  (cytosol)
   Genes: cobN

17. Cob(II)yrinic acid a,c-diamide reductase
   2 Cob(II)yrinate a,c diamide + Nicotinamide adenine dinucleotide - reduced → 2 Cob(I)yrinate a,c diamide + H+ + Nicotinamide adenine dinucleotide  (cytosol)
   Genes: PP_1674

18. Cob(I)yrinic acid a,c-diamide adenosyltransferase, EC 2.5.1.17
   ATP + Cob(I)yrinate a,c diamide + H+ → Adenosyl cobyrinate diamide + Inorganic triphosphate  (cytosol)
   Genes: cobO

19. Adenosylcobyric acid synthase (glutamine-hydrolysing), EC 6.3.5.10
   Adenosyl cobyrinate diamide + 4 ATP + 4 L-Glutamine + 4 H2O → Adenosyl-cobyric acid + 4 ADP + 4 L-Glutamate + 4 H+ + 4 Phosphate  (cytosol)
   Genes: cobQ

20. Adenosylcobinamide-phosphate synthase, EC 6.3.1.10
   Adenosyl-cobyric acid + 1-Aminopropan-2-ol + ATP → Adenosyl cobinamide + ADP + H+ + Phosphate  (cytosol)
   Genes: cobC and cobD

21. Adenosyl cobinamide kinase, EC 2.7.1.156
   Adenosyl cobinamide + ATP → Adenosyl cobinamide phosphate + ADP + H+  (cytosol)
   Genes: cobU

22. Adenosyl cobinamide phosphate guanyltransferase, EC 2.7.7.62
   Adenosyl cobinamide phosphate + GTP + H+ → Adenosine-GDP-cobinamide + Diphosphate  (cytosol)
   Genes: cobU

23. Adenosylcobalamin 5'-phosphate synthase, EC 2.7.8.26
   Adenosine-GDP-cobinamide + N1-(alpha-D-ribosyl)-5,6-dimethylbenzimidazole → Adenosylcobalamin + GMP + H+  (cytosol)
   Genes: cobS

24. Adenosylcobinamide-phosphate synthase, EC 6.3.1.10
   Adenosyl-cobyric acid + D-1-Aminopropan-2-ol O-phosphate + ATP → Adenosyl cobinamide phosphate + ADP + H+ + Phosphate  (cytosol)
   Genes: cobC and cobD

25. Sirohydrochlorin dehydrogenase (NAD), EC 1.3.1.76
   Dihydrosirohydrochlorin + Nicotinamide adenine dinucleotide → H+ + Nicotinamide adenine dinucleotide - reduced + Sirohydrochlorin  (cytosol)
   Genes: cobA-2

26. Sirohydrochlorin ferrochelatase, EC 4.99.1.4
   Fe2+ + Sirohydrochlorin → 3 H+ + Siroheme  (cytosol)
   Genes: cobA-2

27. Uroporphyrinogen decarboxylase (uroporphyrinogen III), EC 4.1.1.37
   4 H+ + Uroporphyrinogen III → 4 CO2 + Coproporphyrinogen III  (cytosol)
   Genes: hemE

28. Coproporphyrinogen oxidase (O2 required), EC 1.3.3.3
   Coproporphyrinogen III + 2 H+ + O2 → 2 CO2 + 2 H2O + Protoporphyrinogen IX  (cytosol)
   Genes: hemF

29. Protoporphyrinogen oxidase (aerobic), EC 1.3.3.4
   1.5 O2 + Protoporphyrinogen IX → 3 H2O + Protoporphyrin  (cytosol)

30. Ferrochelatase, EC 4.99.1.1
   Fe2+ + Protoporphyrin → 2 H+ + Protoheme  (cytosol)
   Genes: hemH

31. Heme O synthase, EC 2.5.1.-
   Farnesyl diphosphate + H2O + Protoheme → Heme O + Diphosphate  (cytosol)
   Genes: cyoE-2 or cyoE-1

32. Oxygen Independent coproporphyrinogen-III oxidase, EC 1.3.98.3, 1.3.99.22
   2 S-Adenosyl-L-methionine + Coproporphyrinogen III → 2 CO2 + 2 5'-Deoxyadenosine + 2 L-Methionine + Protoporphyrinogen IX  (cytosol)
   Genes: hemN

33. Alpha-ribazole 5-phosphate phosphatase, EC 3.1.3.73
   N1-(5-Phospho-alpha-D-ribosyl)-5,6-dimethylbenzimidazole + H2O → Phosphate + N1-(alpha-D-ribosyl)-5,6-dimethylbenzimidazole  (cytosol)
   Genes: PP_1680

34. Uroporphyrinogen decarboxylase (uroporphyrinogen I), EC 4.1.1.37
   4 H+ + Uroporphyrinogen I → 4 CO2 + Coproporphyrinogen I  (cytosol)
   Genes: hemE